Enzyme: malate synthase
EC 2.3.3.9
Class: Transferases > Acyltransferases > Acyl groups converted into alkyl groups on transfer
Systematic name: acetyl-CoA:glyoxylate C-acetyltransferase [(S)-malate-forming]
Also called: L-malate glyoxylate-lyase (CoA-acetylating); glyoxylate transacetylase; glyoxylate transacetase; glyoxylic transacetase; malate condensing enzyme; malate synthetase; malic synthetase; malic-condensing enzyme; acetyl-CoA:glyoxylate C-acetyltransferase (thioester-hydrolysing, carboxymethyl-forming)

[Reaction]
acetyl-CoA + glyoxylate + H2O = (S)-malate + CoA

[Reactions in KEGG]
(S)-Malate + CoA <=> Acetyl-CoA + H2O + Glyoxylate (R00472)

[Substrates]
acetyl-CoA; glyoxylate; H2O

[Products]
(S)-malate; CoA

[Pathways]
Pyruvate metabolism (map00620)
Glyoxylate and dicarboxylate metabolism (map00630)
Metabolic pathways (map01100)
Biosynthesis of secondary metabolites (map01110)
Microbial metabolism in diverse environments (map01120)

[Comment]
The enzyme catalyses the irreversible condensation of acetyl-CoA with glyoxylate to form (S)-malate. Among other functions, the enzyme participates in the glyoxylate cycle, a modified version of the TCA cycle that bypasses steps that lead to a loss of CO2.

[Orthologs]
malate synthase (aceB, glcB, K01638): budding yeast DAL7, MLS1; Arabidopsis MLS; E. coli glcB, aceB

[History]
EC 2.3.3.9 created 1961 as EC 4.1.3.2, transferred 2002 to EC 2.3.3.9

[References]
DIXON GH et al. Purification and properties of malate synthetase. Biochim Biophys Acta 41:217-33 (1960) PMID:13816984
Molina I et al. Molecular characterization of Escherichia coli malate synthase G. Differentiation with the malate synthase A isoenzyme. Eur J Biochem 224:541-8 (1994) PMID:7925370
Anstrom DM et al. Structure of the Escherichia coli malate synthase G:pyruvate:acetyl-coenzyme A abortive ternary complex at 1.95 A resolution. Protein Sci 12:1822-32 (2003) PMID:12930982
Smith CV et al. Biochemical and structural studies of malate synthase from Mycobacterium tuberculosis. J Biol Chem 278:1735-43 (2003) PMID:12393860
